# Muscle fibers accumulating
Organism: Homo sapiens
Source: UniProt tissue, tissue

Members (3):
1. DMD, KRT19, KRT8